Caption: Overview of the host light stress response and its impact on Dothideomycete-induced disease severity. highlights the signalling pathway involved in the light stress response in the host (left) and the effect of high light (orange) and shade (grey) stresses on Dothideomycete-induced disease severity (right). Light intensity is perceived by UV-A/B photoreceptors, such as cryptochromes (CRYs), phototropins (PHOTs) and the UV RESISTANCE LOCUS 8 (UVR8). Excess light leads to photoinhibition of the photosystem II (PSII), resulting in the production of reactive oxygen species (ROS) in the chloroplasts. To prevent photoinhibition-associated damage, photoprotection mechanisms include cyclic electron flow (CEF), the xanthophyll cycle (violaxanthin-antheraxanthin-zeaxanthin cycle, VAZ), the photorespiratory pathway and ROS scavenging enzymes, such as ascorbate peroxidases (APXs), peroxiredoxins (PRXs) and superoxide dismutase (SOD). In response to high light, chloroplasts move away from the cell surface to reduce light absorption in a process known as chloroplast avoidance. In contrast, under low light conditions, chloroplasts accumulate near the cell surface.
Paper: Does Abiotic Host Stress Favour Dothideomycete-Induced Disease Development?. Laura Röhrig, et al. Plants (Basel). 2022 Jun;11(12):1615. PMC9227157, F4
Pathway figure: Does Abiotic Host Stress Favour Dothideomycete-Induced Disease Development?
